A biosynthetic gene cluster
Organism: Actinoallomurus sp. (NCBI taxon 1872127)
Biosynthetic class: PKS
Locus: KX533975.1
Annotation: completeness unknown, quality questionable.

Genes, in cluster order
- ASA49549.1 (390 aa, + strand): oxidoreductase. predicted role: biosynthetic, additional
- ASA49550.1 (185 aa, - strand): hypothetical protein
- ASA49551.1 (534 aa, - strand): bilirubin oxidase
- ASA49552.1 (151 aa, - strand): hypothetical protein
- ASA49553.1 (332 aa, + strand): malonyl CoA ACP transacylase. predicted role: biosynthetic, additional; domain order PKS_AT
- ASA49554.1 (621 aa, + strand): drug resistance transporter. predicted role: transport
- ASA49555.1 (127 aa, - strand): hypothetical protein
- ASA49556.1 (431 aa, - strand): E2 duhyrolipoyl acyltransferase
- ASA49557.1 (344 aa, - strand): transketolase. predicted role: biosynthetic, additional
- ASA49558.1 (327 aa, - strand): dehydrogenase E1 component
- ASA49559.1 (130 aa, - strand): monooxygenase
- ASA49560.1 (107 aa, - strand): polyketide synthesis cyclase. predicted role: biosynthetic, additional
- ASA49561.1 (184 aa, + strand): PadR regulatory protein. predicted role: regulatory
- ASA49562.1 (248 aa, - strand): SARP transcriptional regulator. predicted role: regulatory
- ASA49563.1 (123 aa, + strand): hypothetical protein
- ASA49564.1 (421 aa, + strand): beta-ketoacyl synthase. predicted role: biosynthetic; domain order PKS_KS(Iterative-KS)
- ASA49565.1 (432 aa, + strand): beta-ketoacyl synthase. predicted role: biosynthetic; domain order PKS_KS(Iterative-KS)
- ASA49566.1 (84 aa, + strand): acyl carrier protein. predicted role: biosynthetic, additional; domain order ACP
- ASA49567.1 (155 aa, + strand): cyclase. predicted role: biosynthetic, additional; domain order Polyketide_cyc2
- ASA49568.1 (349 aa, + strand): O-methyltransferase. predicted role: biosynthetic, additional
- ASA49569.1 (576 aa, + strand): acetyl-CoA carboxylase carboxyltransferase subunit. predicted role: biosynthetic, additional
- ASA49570.1 (167 aa, + strand): acetyl-CoA carboxylase biotin carboxylase subunit
- ASA49571.1 (452 aa, + strand): acetyl-CoA carboxylase biotin carboxylase subunit. predicted role: biosynthetic, additional; domains ATP-grasp, Dala_Dala_lig_C, ATP-grasp_3
- ASA49572.1 (53 aa, + strand): hypothetical protein
- ASA49573.1 (357 aa, - strand): O-methyltransferase. predicted role: biosynthetic, additional
- ASA49574.1 (562 aa, - strand): hydroxylase. predicted role: biosynthetic, additional
- ASA49575.1 (331 aa, + strand): O-methyltransferase. predicted role: biosynthetic, additional
- ASA49576.1 (299 aa, - strand): NmrA family protein. predicted role: other

References: PMID 28218529

This cluster makes paramagnetoquinone 1, paramagnetoquinone 2 (MIBiG BGC0001730).

Compounds
- paramagnetoquinone 1
- paramagnetoquinone 2